PGK1 (phosphoglycerate kinase 1)
Signalling relations curated in SPIKE. Organism: Homo sapiens.

- Upstream: HIF-1 activates (+) PGK1 by transcription regulation [Hirota 2002, PMID 14517667]
- Upstream: HIF1A/ARNT regulates (effect not stated) PGK1 by transcription regulation [Semenza 1996, PMID 8955077]
- Interacts with: DISC1 (Y2H) [PMID 17043677, 17145710]; H2AX (IP) [PMID 20000738]; GAPDH (IP) [PMID 16713569, 20392205]; SH3GLB2 (IP) [PMID 20562859]; HSP90AB1 (Y2H) [PMID 16263121, 17145710]; YWHAZ [PMID 15161933]